Pathway figure: A, Diagram of the prostaglandin synthesis pathway including relative expression values (arbitrary units) for synthetic enzymes and receptors from our previously reported microarray analysis of bovine growth plate chondrocytes ()
Paper: Prostacyclin Regulates Bone Growth via the Epac/Rap1 Pathway. Michele R. Hutchison, et al. Endocrinology. 2015 Feb;156(2):499-510. PMC4298325, Figure 6
Text mining of the figure suggests these Homo sapiens genes: MT-CO1, PGF, PGD

Caption: A, Diagram of the prostaglandin synthesis pathway including relative expression values (arbitrary units) for synthetic enzymes and receptors from our previously reported microarray analysis of bovine growth plate chondrocytes (). First number shown represents expression in the proliferative zone, the second number represents expression in the hypertrophic zone. Note that prostaglandin receptor EP1 was not represented on the array. B, Diagram of the interaction in growth plate chondrocytes between pathways downstream of IGF-I and the prostaglandin receptors, which are G protein coupled. Targets of inhibitors and activators used in the experiments are shown. Adapted from Gerits et al ().
